liver dysfunction
Key event 2034, AOP-Wiki

Level of organisation: Organ

Part of:
- The AOP framwork on silica nanopariticles induced hepatoxicity (AOP 463, as key event)